HMGCS1, 3-hydroxy-3-methylglutaryl-CoA synthase 1 (soluble) (Homo sapiens)

Lipid-related gene in the LIPID MAPS Proteome Database (LMP001950). Gene ID 3157. UniProt Q01581.

Synonyms: HMGCS
Map Location: 5p14-p13
EC Number: 2.3.3.10
Catalytic Activity: Acetyl-CoA + H(2)O + acetoacetyl-CoA = (S)-3- hydroxy-3-methylglutaryl-CoA + CoA. {ECO
Function: This enzyme condenses acetyl-CoA with acetoacetyl-CoA to form HMG-CoA, which is the substrate for HMG-CoA reductase.
Pathway: Metabolic intermediate biosynthesis; (R)-mevalonate biosynthesis; (R)-mevalonate from acetyl-CoA
Similarity: Belongs to the HMG-CoA synthase family.
Subcellular Location: Cytoplasm.
KEGG pathways: Terpenoid backbone biosynthesis
GO function: drug binding (IEA); hydroxymethylglutaryl-CoA synthase activity (TAS); isomerase activity (IEA); organic acid binding (IEA)
GO process: brain development (IEA); cellular lipid metabolic process (TAS); cellular response to cholesterol (IEA); cellular response to follicle-stimulating hormone stimulus (IEA); cholesterol biosynthetic process (TAS); isoprenoid biosynthetic process (IEA); lipid metabolic process (NAS); liver development (IEA); male gonad development (IEA); response to acid chemical (IEA); response to drug (IEA); response to lipoprotein particle (IEA); response to low light intensity stimulus (IEA); response to purine-containing compound (IEA); response to tellurium ion (IEA); response to vitamin E (IEA); small molecule metabolic process (TAS)
GO component: cytoplasm (IDA); cytosol (TAS); nucleus (IDA); plasma membrane (IDA)
Domains: Hydroxymethylglutaryl-CoA synthase, eukaryotic; Hydroxymethylglutaryl-coenzyme A synthase C-terminal domain; Hydroxymethylglutaryl-coenzyme A synthase, N-terminal; Hydroxymethylglutaryl-coenzyme A synthase, active site; Thiolase-like; Thiolase-like, subgroup